MRPS17 (SGD:S000004800)
GO-CAM causal activity model. Organism: Saccharomyces cerevisiae S288C.

Annotated activities:
- MRPS17 acts in mitochondrial translation [curator inference: PMID 12392552]
- MRPS17 has structural constituent of ribosome [direct assay: PMID 12392552]
Other statements:
- MRPS17 (located in mitochondrion) [high throughput direct assay: PMID 16823961]
- MRPS17 (part of mitochondrial small ribosomal subunit) [direct assay: PMID 12392552]